Organism: Mycobacterium tuberculosis (strain ATCC 25618 / H37Rv)

Sub-pathway: UDP from UMP (UMPK route)
Step 1 of 1: Uridylate kinase, gene pyrH (Rv2883c), UniProt P9WHK5, EC 2.7.4.22
  UMP + ATP = UDP + ADP [RHEA:24400]
  Regulation: Inhibited by UTP.
  Location: Cytoplasm
  Evidence for the pathway: by sequence model

Sub-pathway: CTP from UDP
Step 2 of 2: CTP synthase, gene pyrG (Rv1699), UniProt P9WHK7, EC 6.3.4.2
  UTP + L-glutamine + ATP + H2O = CTP + L-glutamate + ADP + phosphate + 2 H(+) [RHEA:26426] PMID:26097035
  L-glutamine + H2O = L-glutamate + NH4(+) [RHEA:15889]
  UTP + NH4(+) + ATP = CTP + ADP + phosphate + 2 H(+) [RHEA:16597]
  Regulation: Allosterically activated by GTP, when glutamine is the substrate; GTP has no effect on the reaction when ammonia is the substrate. The allosteric effector GTP functions by stabilizing the protein conformation that binds the tetrahedral intermediate(s) formed during glutamine hydrolysis. Inhibited by the product CTP, via allosteric rather than competitive inhibition (By similarity). Is inhibited by the EthA-activated metabolites of compounds 7947882 (5-methyl-N-(4-nitrophenyl)thiophene-2-carboxamide) and 7904688 (3-phenyl-N-[(4-piperidin-1-ylphenyl)carbamothioyl]propanamide), that have been shown to have anti-tubercular activity against M.tuberculosis in its replicating, non-replicating, and intracellular states; active metabolites of 7947882 correspond to the S-dioxide and S-monoxide derivatives (PubMed:26097035). One active metabolite was shown to behave as a competitive inhibitor toward the ATP-binding site of PyrG (PubMed:26097035). Direct inhibition of PyrG decreases CTP levels, leading to disruption of the nucleotide metabolic network, characterized by increased levels of several intermediates in the biosynthesis of pyrimidines and purines (PubMed:26097035).
  Evidence for the pathway: by sequence model

Pathway: CTP biosynthesis via de novo pathway (pyrimidine metabolism) in Mycobacterium tuberculosis (strain ATCC 25618 / H37Rv).
